erionite
Rattus norvegicus, Comparative Toxicogenomics Database, MeSH C083174

Erionite results in increased expression of mRNA:
- Fos, Jun (PMID 9705890)

Erionite results in increased expression of protein:
- Egfr (PMID 26368632)

Effects on cell and tissue processes:
- erionite results in increased apoptotic process, in Pleura, Epithelium, Cells (PMID 9705890)
- erionite results in increased cell population proliferation, in Pleura, Epithelium, Cells (PMID 9705890)
